asperphenamate biosynthetic gene cluster (FunBGCs FBGC00350)

Organism: Aspergillus aculeatus ATCC 16872
Core enzymes: NRPS, NRPS

Genes, in cluster order
- apmA (ASPACDRAFT_394; XP_020051942.1; 2365 aa, -): nonribosomal peptide synthetase ApmA
- apmC (ASPACDRAFT_35979; XP_020051943.1; 377 aa, +): phospho-2-dehydro-3-deoxyheptonate aldolase ApmC
- apmD (ASPACDRAFT_1859863; XP_020051945.1; 278 aa, -): hypothetical protein ApmD
- apmB (ASPACDRAFT_64101; XP_020051946.1; 2429 aa, +): nonribosomal peptide synthetase ApmB

References: PMID 29719714, doi:10.1039/c7sc02396k